# Riluzole Drug Metabolism Action Pathway (PW144851)

Organism: Homo sapiens
Category: Drug Action

## Compounds and other labels in the diagram
Riluzole